MNXR195532: 4-hydroxy-2-oxohexanoate hydro-lyase

Reaction: 2-Hydroxy-cis-hex-2,4-dienoate (MNXM1363903) + H2O (WATER) = H(+) (MNXM1) + (S)-4-hydroxy-2-oxohexanoate (MNXM728765)
Mass and charge balanced.
Compounds:
- 2-Hydroxy-cis-hex-2,4-dienoate (MNXM1363903; chebi:1142), C6H8O3, charge 0, SMILES C/C=C\C=C(\O)C(=O)O
- H2O (WATER; mnx:WATER), H2O, charge 0, SMILES [H]O[H]
- H(+) (MNXM1; mnx:PROTON), H, charge 1, SMILES [H+]
- (S)-4-hydroxy-2-oxohexanoate (MNXM728765; chebi:73142), C6H9O4, charge -1, SMILES CC[C@H](O)CC(=O)C(=O)[O-]
EC numbers: 4.2.1.132 (2-hydroxyhexa-2,4-dienoate hydratase)

The same reaction in each source database:
- KEGG R05864 (4-hydroxy-2-oxohexanoate hydro-lyase): 2-Hydroxy-cis-hex-2,4-dienoate + H2O <=> 4-Hydroxy-2-oxohexanoic acid
